Reaction: NADH + (R)-2-methylamino-1-phenylpropan-1-one + H(+) = (1R,2R)-pseudoephedrine + NAD(+)
Mass and charge balanced.
Compounds:
- NADH (MNXM10; chebi:57945), C21H27N7O14P2, charge -2, SMILES NC(=O)C1=CN([C@@H]2O[C@H](COP(=O)([O-])OP(=O)([O-])OC[C@H]3O[C@@H](N4C=NC5=C4N=CN=C5N)[C@H](O)[C@@H]3O)[C@@H](O)[C@H]2O)C=CC1
- (R)-2-methylamino-1-phenylpropan-1-one (MNXM1114828; chebi:149676), C10H14NO, charge 1, SMILES C[NH2+][C@H](C)C(=O)C1=CC=CC=C1
- H(+) (MNXM1; mnx:PROTON), H, charge 1, SMILES [H+]
- (1R,2R)-pseudoephedrine (MNXM1114827; chebi:149674), C10H16NO, charge 1, SMILES C[NH2+][C@H](C)[C@H](O)C1=CC=CC=C1
- NAD(+) (MNXM8; chebi:57540), C21H26N7O14P2, charge -1, SMILES NC(=O)C1=CC=C[N+]([C@@H]2O[C@H](COP(=O)([O-])OP(=O)([O-])OC[C@H]3O[C@@H](N4C=NC5=C4N=CN=C5N)[C@H](O)[C@@H]3O)[C@@H](O)[C@H]2O)=C1

The same reaction in each source database:
- MetaCyc: (1R,2R)-(-)-pseudoephedrine + NAD+ <= (R)-2-(methylamino)-1-phenylpropan-1-one + NADH + H+
- Rhea: (1R,2R)-pseudoephedrine + NAD(+) = (R)-2-methylamino-1-phenylpropan-1-one + NADH + H(+)

Names: (1R,2S)-ephedrine 1-dehydrogenase
EC numbers: 1.1.1.423 ((1R,2S)-ephedrine 1-dehydrogenase)
Source identifiers: MetaCyc RXN-21311, Rhea 64064
MetaNetX MNXR194191
